A compound

## Properties
  Formula: C41H60O
  Exact mass: 568.4644
  Mol weight: 568.91

## Reactions
  Demethylspheroidene + S-Adenosyl-L-methionine <=> this compound + S-Adenosyl-L-homocysteine (R07535, EC 2.1.1.210)
  this compound + H2O <=> Hydroxyspheroidene (R07536, EC 4.2.1.131)
  this compound + 2 Oxygen + 4 Reduced ferredoxin + 4 H+ <=> Spheroidenone + 3 H2O + 4 Oxidized ferredoxin (R07537, EC 1.14.15.9)

## Pathways
  Carotenoid biosynthesis (map00906)
  Metabolic pathways (map01100)
  Biosynthesis of secondary metabolites (map01110)

## Classification
  Lipids > PR  Prenol lipids > PR01 Isoprenoids > PR0107 C40 isoprenoids (tetraterpenes)
  Secondary metabolites in pathway maps [br08011.html] > Biosynthetic pathways and modules of secondary metabolites

This compound is Spheroidene.
KEGG compound C15900

## Cross-references
  CAS: 13836-61-8
  PubChem: 47205219
  LIPIDMAPS: LMPR01070119
  KNApSAcK: C00000930
  PDB-CCD: 7OT[PDBj]
  NIKKAJI: J13.215B
